A biochemical reaction

[Equation]
1-Chloro-2,2-bis(4'-chlorophenyl)ethane <=> unsym-Bis(4'-chlorophenyl)ethylene + Hydrochloric acid

[Compounds]
Hydrochloric acid (C01327, HCl)
1-Chloro-2,2-bis(4'-chlorophenyl)ethane (C06638, C14H11Cl3)
unsym-Bis(4'-chlorophenyl)ethylene (C06642, C14H10Cl2)

[Substrate-product pairs]
1-Chloro-2,2-bis(4'-chlorophenyl)ethane / unsym-Bis(4'-chlorophenyl)ethylene (RC01352)

This reaction is 1-chloro-2,2-bis(4'-chlorophenyl)ethane chloride-lyase.
KEGG reaction R05385

[Enzymes]
(EC 4.5.1.-)
